2-Nitropropane
KEGG compound C02116

Properties
  Formula: C3H7NO2
  Exact mass: 89.0477
  Mol weight: 89.09

Cross-references
  CAS: 79-46-9
  PubChem: 5196
  ChEBI: 16037
  PDB-CCD: NIS[PDBj]
  J-GLOBAL: J3.845H
